MTPA induces global reprogramming of metabolic pathways in carbapenem-resistant K
3‑Methylthiopropionic
Acid Kills Carbapenem-Resistant Klebsiella pneumoniae by Disrupting Membrane Integrity
and Bioenergetics. Lirui Ge, et al. JACS Au. 2026 May 21;6(6). PMC13291943, F5

MTPA induces global reprogramming of metabolic pathways in carbapenem-resistant K. pneumoniae
